D2 receptors and group I mGluRs to induce I-LTD in dopamine neurons
D2 Dopamine Receptor Activation Facilitates Endocannabinoid-Mediated Long-Term Synaptic Depression of GABAergic Synaptic Transmission in Midbrain Dopamine Neurons via cAMP-Protein Kinase A Signaling. Bin Pan, et al. J Neurosci. 2008 Dec 24;28(52):14018-14030. PMC2656602, F7

Signaling mechanisms underlying the cooperation between D2 receptors and group I mGluRs to induce I-LTD in dopamine neurons. A, In this model, D2 receptor activation induces the release of AEA and group I mGluR activation induces the release of 2-AG from dopamine neurons. These two eCBs travel across the synapses and activate presynaptic CB1 receptors, resulting in the inhibition of cAMP/PKA activity and I-LTD induction. B, In this model, group I mGluR activation induces the release of 2-AG, which activates presynaptic CB1 receptors to inhibit cAMP/PKA activity, whereas D2 receptor activation directly inhibits cAMP/PKA activity. D2 receptors and CB1 receptors target the same downstream effector cAMP/PKA signaling pathway to induce I-LTD.

Candidate Homo sapiens genes, from OCR of the figure and alias matching: PRKACB, PRKACA, PRKAR1A, PRKAR2B, GRM5, GRM4, PRKAR2A, CNR1, GRM7, PRKAR1B, GRM1, PRKACG, GRM3, GRM2, GRM8, GRM6
